Automatic matches of the figure's words to Homo sapiens gene names (unchecked): FRS2, GAB1, GRB2

Caption: FGFR signaling pathway.
Paper: Novel Tyrosine Kinase Targets in Urothelial Carcinoma. Javier Torres-Jiménez, et al. Int J Mol Sci. 2021 Jan;22(2):747. PMC7828553, F2
Pathway figure: FGFR signaling pathway
